Curated chemical-gene interactions, Comparative Toxicogenomics Database
Organism: Danio rerio

Interactions in context:
- [Methyl Parathion co-treated with the compound] results in increased expression of ABCC4 mRNA (PMID 25286004)
- [Methyl Parathion co-treated with the compound] results in increased expression of GCLC mRNA (PMID 25286004)
- [Methyl Parathion co-treated with the compound] results in increased expression of NFE2L2A mRNA (PMID 25286004)
- [Methyl Parathion co-treated with the compound] results in increased expression of SOD1 mRNA (PMID 25286004)

Effects on cell and tissue processes:
- the compound inhibits the reaction [Gentamicins results in decreased anterior lateral line neuromast development], in Embryo, Nonmammalian (PMID 38563869)
- the compound inhibits the reaction [Neomycin results in decreased anterior lateral line neuromast development], in Embryo, Nonmammalian (PMID 38563869)
- the compound promotes the reaction [Calcium inhibits the reaction [Gentamicins results in decreased anterior lateral line neuromast development]], in Embryo, Nonmammalian (PMID 38563869)
- the compound promotes the reaction [Calcium inhibits the reaction [Neomycin results in decreased anterior lateral line neuromast development]], in Embryo, Nonmammalian (PMID 38563869)
- the compound inhibits the reaction [Gentamicins results in decreased anterior lateral line neuromast hair cell differentiation], in Embryo, Nonmammalian (PMID 38563869)
- the compound inhibits the reaction [Neomycin results in decreased anterior lateral line neuromast hair cell differentiation], in Embryo, Nonmammalian (PMID 38563869)
- the compound promotes the reaction [Calcium inhibits the reaction [Gentamicins results in decreased anterior lateral line neuromast hair cell differentiation]], in Embryo, Nonmammalian (PMID 38563869)
- the compound promotes the reaction [Calcium inhibits the reaction [Neomycin results in decreased anterior lateral line neuromast hair cell differentiation]], in Embryo, Nonmammalian (PMID 38563869)
- the compound promotes the reaction [Methyl Parathion results in decreased cell population proliferation], in Liver, Hepatocytes, Cell Line (PMID 25286004)
- Acetylcarnitine inhibits the reaction [[Ketamine co-treated with the compound] affects developmental process], in Embryo, Nonmammalian, Tail (PMID 27191126)
- Acetylcarnitine inhibits the reaction [[Ketamine co-treated with the compound] affects developmental process], in Embryo, Nonmammalian, Pericardium (PMID 27191126)
- [Ketamine co-treated with the compound] affects developmental process, in Embryo, Nonmammalian, Tail (PMID 27191126)
- [Ketamine co-treated with the compound] affects developmental process, in Embryo, Nonmammalian, Pericardium (PMID 27191126)
- the compound affects developmental process, in Embryo, Nonmammalian, Pericardium (PMID 27191126)
- the compound affects developmental process, in Embryo, Nonmammalian, Tail (PMID 27191126)
- the compound promotes the reaction [Oleanolic Acid affects embryo development], in Embryo, Nonmammalian, Yolk Sac (PMID 31704064)
- the compound promotes the reaction [Oleanolic Acid affects embryo development], in Embryo, Nonmammalian, Spine (PMID 31704064)
- the compound promotes the reaction [Oleanolic Acid affects embryo development], in Embryo, Nonmammalian, Pericardium (PMID 31704064)
- Acetylcarnitine inhibits the reaction [[the compound co-treated with Ketamine] affects multicellular organismal water homeostasis], in Embryo, Nonmammalian, Pericardial Fluid (PMID 27191126)
- the compound affects multicellular organismal water homeostasis, in Embryo, Nonmammalian, Pericardial Fluid (PMID 27191126)
- [the compound co-treated with Ketamine] affects multicellular organismal water homeostasis, in Embryo, Nonmammalian, Pericardial Fluid (PMID 27191126)
- the compound promotes the reaction [Calcium inhibits the reaction [[Neomycin results in increased reactive oxygen species metabolic process] which results in increased abundance of Reactive Oxygen Species]], in Embryo, Nonmammalian, Sense Organs, Intracellular Space (PMID 38563869)
- [8-(N,N-diethylamino)octyl-3,4,5-trimethoxybenzoate co-treated with the compound] affects regulation of heart rate, in Embryo, Nonmammalian (PMID 27191126)
- Acetylcarnitine inhibits the reaction [[8-(N,N-diethylamino)octyl-3,4,5-trimethoxybenzoate co-treated with the compound] affects regulation of heart rate], in Embryo, Nonmammalian (PMID 27191126)
- Acetylcarnitine inhibits the reaction [[8-(N,N-diethylamino)octyl-3,4,5-trimethoxybenzoate co-treated with the compound co-treated with Ketamine] affects regulation of heart rate], in Embryo, Nonmammalian (PMID 27191126)
- Acetylcarnitine inhibits the reaction [the compound affects regulation of heart rate], in Embryo, Nonmammalian (PMID 27191126)
- Acetylcarnitine inhibits the reaction [[the compound co-treated with Ketamine] affects regulation of heart rate], in Embryo, Nonmammalian (PMID 27191126)
- oligomycin A inhibits the reaction [Acetylcarnitine inhibits the reaction [[the compound co-treated with Ketamine] affects regulation of heart rate]], in Embryo, Nonmammalian (PMID 27191126)
- the compound affects regulation of heart rate, in Embryo, Nonmammalian (PMID 27191126)
- [the compound co-treated with Ketamine] affects regulation of heart rate, in Embryo, Nonmammalian (PMID 27191126)
- the compound inhibits the reaction [Neomycin results in decreased startle response], in Embryo, Nonmammalian (PMID 38563869)
- the compound affects the reaction [[Calcium affects xenobiotic transport] which affects the uptake of Neomycin], in Embryo, Nonmammalian, Sense Organs (PMID 38563869)

Compound: Verapamil (MeSH D014700)
